A glycan

## Properties
- Mass: 342.3
- Composition: (Glc)2

## Reactions
- this glycan + Orthophosphate <=> D-Glucose + beta-D-Glucose 1-phosphate (R06040, EC 2.4.1.8)
- 2 D-Glucose 1-phosphate <=> this glycan + 2 Orthophosphate (R06061, EC 2.4.1.139)
- 1,4-alpha-D-Glucan + n D-Glucose <=> n Maltose (R06069, EC 2.4.1.25)
- this glycan + H2O <=> 2 alpha-D-Glucose (R06084, EC 3.2.1.20)
- this glycan <=> Trehalose (R06218, EC 5.4.99.16)
- Protein N(pi)-phospho-L-histidine + this glycan <=> Protein histidine + Maltose 6'-phosphate (R06236, EC 2.7.1.208)
- Acetyl-CoA + this glycan <=> CoA + Acetyl-maltose (R06251, EC 2.3.1.79)

This glycan is Maltose.
KEGG glycan G00275
Also called: Maltitol; (Glc)2

## Comment
- Same as: C00208 D00044

## Cross-references
- CCSD
- :
- 127
- 128
- 3163
- 4461
- 4725
- 4726
- 4727
- 4730
- 4732
- 10103
- 10118
- 12105
- 15647
- 15810
- 17447
- 18127
- 23691
- 23741
- 28069
- 29643
- 30902
- 32143
- 32517
- 32696
- 33223
- 33601
- 34263
- 36613
- 38740
- 38856
- 38939
- 39318
- 39561
- 39722
- 39723
- 39724
- 39725
- 40272
- 40584
- 40585
- 40586
- 40587
- 40628
- 41153
- 41627
- 41678
- 42178
- 44301
- 44407
- 44552
- 44603
- 46785
- 47294
- 47678
- 48400
- 48725
- 49197
- 49198
- 49199
- 49200
- 49826
- 50068
- 50072
- 50073
- 50078
- 50085
- 50092
- 50432
- GlyTouCan:
- G41366RG
- JCGGDB:
- JCGG-STR000697
